Peptidoglycan
Solen grandis, Comparative Toxicogenomics Database, MeSH D010457

Peptidoglycan results in increased expression of mRNA:
- GSTS1 (PMID 22433574)
